Organism: Homo sapiens
Source: TCDB, family

Members (8):
1. EXOC1, EXOC2, EXOC3, EXOC4, EXOC5, EXOC6, EXOC7, EXOC8

Category: Octameric Exocyst (Exocyst)